# Congenital muscular dystrophy type 1D
KEGG disease H01962
Category: Inherited metabolic disorder

Congenital muscular dystrophy type 1D (MDC1D) is a form of congenital muscular dystrophy with severe mental retardation and abnormal glycosylation of alpha-dystroglycan. MDC1D is caused by mutations in LARGE gene.

Genes
LARGE (LARGE xylosyl- and glucuronyltransferase 1)

Pathways
Mannose type O-glycan biosynthesis (hsa00515)

Parent group
Muscular dystrophy-dystroglycanopathy type B
Congenital muscular dystrophies (CMD/MDC)
Muscular dystrophy-dystroglycanopathy

Classification
Human diseases in ICD-11 classification > 08 Diseases of the nervous system > Diseases of neuromuscular junction or muscle > Primary disorders of muscles > 8C70  Muscular dystrophy

Cross-references
ICD-11: 8C70.41
MeSH: C563844
OMIM: 608840

References
Longman C et al. Mutations in the human LARGE gene cause MDC1D, a novel form of congenital muscular dystrophy with severe mental retardation and abnormal glycosylation of alpha-dystroglycan. Hum Mol Genet 12:2853-61 (2003) doi:10.1093/hmg/ddg307
Clarke NF et al. Congenital muscular dystrophy type 1D (MDC1D) due to a large intragenic insertion/deletion, involving intron 10 of the LARGE gene. Eur J Hum Genet 19:452-7 (2011) doi:10.1038/ejhg.2010.212
